Pyridoxol (cpd00263) in ModelSEED biochemistry

formula C8H11NO3, charge 0, mass 169.0; SMILES Cc1ncc(CO)c(CO)c1O; InChIKey LXNHXLLTXMVWPM-UHFFFAOYSA-N

Synonyms: 2-Methyl-3-hydroxy-4,5-dihydroxymethyl-pyridin; 2-methyl-3-hydroxy-4,5-bis(hydroxy-methyl) pyridine; 2-methyl-3-hydroxy-4,5-bis(hydroxymethyl)pyridine; 2-methyl-3-hydroxy-4,5-di(hydroxymethyl)pyridine; 2-methyl-3-hydroxy-4,5-dihydroxymethylpyridine; 2-methyl-4,5-bis(hydroxymethyl)-3-hydroxypyridine; 2-methyl-4,5-dimethylol-pyridin-3-ol; 3-hydroxy-2-picoline-4,5-dimethanol

KEGG C00314; MetaCyc PYRIDOXINE; ChEBI 16709; BiGG pydxn

Formed in:
- H2O + Pyridoxine phosphate => Phosphate + Pyridoxol (rxn01398, EC 3.1.3.74)
- Glycolaldehyde <=> Pyridoxol (rxn04072)
- Pyridoxol [outside] <=> Pyridoxol [inside] (rxn13097)
- Donor-H2 + 2'-hydroxypyridoxine <=> H2O + Pyridoxol + Acceptor (rxn41415)
- H+ [outside] + Pyridoxol [outside] <=> H+ [inside] + Pyridoxol [inside] (rxn58795)
Consumed in:
- NADP + Pyridoxol <=> NADPH + H+ + Pyridoxal (rxn01249, EC 1.1.1.65)
- O2 + Pyridoxol => H2O2 + Pyridoxal (rxn01252, EC 1.1.3.12, 1.4.3.5)
- ATP + Pyridoxol <=> ADP + H+ + Pyridoxine phosphate (rxn01396, EC 2.7.1.-, 2.7.1.35)
- O2 + Pyridoxol => H2O2 + Isopyridoxal (rxn01397, EC 1.1.99.9)
- UDP-glucose + Pyridoxol <=> UDP + H+ + 5'-O-beta-D-Glucosylpyridoxine (rxn01399, EC 2.4.1.160)
- Pyridoxol => 4-Hydroxy-L-threonine + 1-Deoxy-D-xylulose (rxn01400)
- Pyridoxol + A <=> Isopyridoxal + AH2 (rxn07187, EC 1.1.99.9)
- Pyridoxol => 2-Oxobutyrate + Glycolaldehyde + Alanine (rxn11664)
- Pyridoxol => L-Alanine + 2-Oxobutyrate + Glycolaldehyde (rxn15553)
- Pyridoxol => 2-Oxobutyrate + D-Alanine + Glycolaldehyde (rxn15554)
- Pyridoxol + UDP-GLUCOSE <=> UDP + H+ + 5'-O-beta-D-Glucosylpyridoxine (rxn17536, EC 2.4.1.160)
- Pyridoxol + Acceptor <=> Isopyridoxal + Donor-H2 (rxn20641, EC 1.1.99.9)
- Pyridoxol + Sulfur-Acceptors <=> 2 H+ + Isopyridoxal + Donor-H2 (rxn48914)
- NAD + Pyridoxol <=> NADH + H+ + Pyridoxal (rxn53350)
- S-Adenosyl-L-methionine + Pyridoxol <=> S-Adenosyl-homocysteine + H+ + ginkgotoxin (rxn57643)